Organism: Escherichia coli K-12 MG1655
EC: 2.3.1.-
General function: Involved in transferase activity
Specific function: Putative O-acetyltransferase that transfers an O-acetyl group to the O antigen

Metabolites
Acetyl-CoA; Coenzyme A; O-Acetyl-rhamanosyl-N-acetylglucosamyl-undecaprenyl diphosphate; Rhamanosyl-N-acetylglucosamyl-undecaprenyl diphosphate

Gene Ontology
Function: catalytic activity; transferase activity

References
PMID 9278503, PMID 16738553, PMID 9097040, PMID 7517391, PMID 7517390

Protein: Putative lipopolysaccharide biosynthesis O-acetyl transferase wbbJ (wbbJ, b2033, UniProt P37750)